Organism: Homo sapiens
Type: enzyme
General function: Involved in glutamate-ammonia ligase activity
Specific function: May act as a component of the cytoskeleton or as a chaperone for the reorganization of intermediate filament proteins during terminal differentiation in the lens. Does not seem to have enzymatic activity
Domains: Gln-synt_C (PF00120), Gln-synt_N (PF03951)

Associated metabolites
L-Glutamic acid (PMID 17139284, 17016423)

Gene Ontology
Function: glutamate-ammonia ligase activity; ammonia ligase activity; acid-ammonia (or amide) ligase activity; catalytic activity; ligase activity; ligase activity, forming carbon-nitrogen bonds
Process: cellular metabolic process; glutamine biosynthetic process; cellular amino acid and derivative metabolic process; nitrogen compound metabolic process; cellular amino acid metabolic process; metabolic process; glutamine metabolic process; glutamine family amino acid metabolic process

References
PMID 14574404, PMID 15489334, PMID 17010935, PMID 12107413

Protein: Lengsin (gene LGSN, UniProt Q5TDP6, HMDBP03881, locus 6pter-q22.33); also called Glutamate-ammonia ligase domain-containing protein 1, Lens glutamine synthase-like